Reaction: NADH + D-gluconate = D-glucose + NAD(+)
Not balanced or not checked.
Compounds:
- NADH (MNXM10; chebi:57945), C21H27N7O14P2, charge -2, SMILES NC(=O)C1=CN([C@@H]2O[C@H](COP(=O)([O-])OP(=O)([O-])OC[C@H]3O[C@@H](N4C=NC5=C4N=CN=C5N)[C@H](O)[C@@H]3O)[C@@H](O)[C@H]2O)C=CC1
- D-gluconate (MNXM341; chebi:18391), C6H11O7, charge -1, SMILES O=C([O-])[C@H](O)[C@@H](O)[C@H](O)[C@H](O)CO
- D-glucose (MNXM1364061; chebi:4167), C6H12O6, charge 0, SMILES OC[C@H]1OC(O)[C@H](O)[C@@H](O)[C@@H]1O
- NAD(+) (MNXM8; chebi:57540), C21H26N7O14P2, charge -1, SMILES NC(=O)C1=CC=C[N+]([C@@H]2O[C@H](COP(=O)([O-])OP(=O)([O-])OC[C@H]3O[C@@H](N4C=NC5=C4N=CN=C5N)[C@H](O)[C@@H]3O)[C@@H](O)[C@H]2O)=C1

The same reaction in each source database:
- SABIO-RK: NAD+ + D-Glucose = NADH + H+ + D-Gluconate

Names: inositol 2-dehydrogenase; glucose 1-dehydrogenase [NAD(P)(+)]
EC numbers: 1.1.1.18 (inositol 2-dehydrogenase); 1.1.1.47 (glucose 1-dehydrogenase [NAD(P)(+)])
Source identifiers: SABIO-RK 7125
MetaNetX MNXR191839
